Pathway: phosphatidylethanolamine biosynthesis
Organism: Bacillus subtilis (strain 168)

Class: Phospholipid metabolism

Sub-pathway: phosphatidylethanolamine from CDP-diacylglycerol
Step 2 of 2: Phosphatidylserine decarboxylase proenzyme, gene psd (BSU02290), UniProt P39822, EC 4.1.1.65
  a 1,2-diacyl-sn-glycero-3-phospho-L-serine + H(+) = a 1,2-diacyl-sn-glycero-3-phosphoethanolamine + CO2 [RHEA:20828] PMID:9422599
  Cofactors: pyruvate
  Location: Cell membrane; Peripheral membrane protein
  Function: Catalyzes the formation of phosphatidylethanolamine (PtdEtn) from phosphatidylserine (PtdSer).
  Evidence for the pathway: experimental (PMID:9422599)
